Category: Juvenile Myelomonocytic Leukemia
Organism: Homo sapiens
Source: DisGeNet, disease

Members (20):
- ARHGAP26, ASXL1, CBL, CSF2, DNMT3A, EZH2, GATA2, JAK3, KRAS, MLLT11, NF1, NRAS, PTPN11, RAC2, RRAS, RRAS2, RUNX1, SETBP1, SH2B3, ZRSR2